2-Hydroxyglutarate + NAD+ <=> 2-Oxoglutarate + NADH + H+
KEGG reaction R08198

[Equation]
2-Hydroxyglutarate + NAD+ <=> 2-Oxoglutarate + NADH + H+

[Compounds]
* NAD+ (C00003, C21H28N7O14P2)
* NADH (C00004, C21H29N7O14P2)
* 2-Oxoglutarate (C00026, C5H6O5)
* H+ (C00080, H)
* 2-Hydroxyglutarate (C02630, C5H8O5)

[Substrate-product pairs]
* NAD+ / NADH (RC00001)
* 2-Oxoglutarate / 2-Hydroxyglutarate (RC00031)

[Enzymes]
* phosphoglycerate dehydrogenase (EC 1.1.1.95)

[Cross-references]
* RHEA: 13452
